pentose phosphate pathway

Organism: Escherichia coli K-12 MG1655
Source: EcoCyc 27.1

Reaction steps:
[pentose phosphate pathway (oxidative branch) I]
1. D-glucopyranose 6-phosphate + NADP+ => 6-phospho D-glucono-1,5-lactone + NADPH + H+ (EC 1.1.1.49; GLU6PDEHYDROG-RXN)
   enzyme: NADP+-dependent glucose-6-phosphate dehydrogenase, encoded by zwf (b1852); activated by spermidine, Mg2+, a polycation; inhibited by NADPH (competitive), NADH (noncompetitive), NADPH (noncompetitive); Km NADP+ 7.5 µM, D-glucopyranose 6-phosphate 174 µM, NADP+ 20 µM, D-glucopyranose 6-phosphate 200 µM, NADP+ 15 µM, D-glucopyranose 6-phosphate 145 µM; kcat NADP+ 174 /s; evidence: experimental, PMID 14276099, 4401601, 4151756, 22519976, 27010804. Note: The enzyme was first assayed in and later purified from E. coli B [PMID 13093611, 13093612, 13355854, 4392411].  The observed end product inhibition by NADPH [PMID 4151756, 4401601] may have been due to an experimental artifact [PMID 4348919]. However, end product inhibition was later re-established [PMID 22519976].  The cosubstrate preference for the enzyme has been determined; substitution of NAD+ leads to a 410-fold reduction in enzyme performance [PMID 22519976].
2. 6-phospho D-glucono-1,5-lactone + H2O => H+ + D-gluconate 6-phosphate (EC 3.1.1.31; 6PGLUCONOLACT-RXN)
   enzyme: 6-phosphogluconolactonase, encoded by pgl (b0767); evidence: experimental, PMID 15576773, 15766779, 4902810
3. D-gluconate 6-phosphate + NADP+ => D-ribulose 5-phosphate + CO2 + NADPH (EC 1.1.1.44; RXN-9952)
   enzyme: 6-phosphogluconate dehydrogenase, decarboxylating, encoded by gnd (b2029); activated by Mg2+; inhibited by D-ribulose 5-phosphate, ATP (competitive), fructose 1,6-bisphosphate, NADPH (competitive), 5,5'-dithio-bis-2-nitrobenzoate, NADP+ (competitive), p-chloromercuribenzoate, coenzyme A, a heavy metal ion; Km D-gluconate 6-phosphate 93 µM, NADP+ 49 µM, D-gluconate 6-phosphate 26 µM, NADP+ 11 µM; evidence: experimental, PMID 4387807, 35519, 385598, 11946217, 19686854, 4151756. Note: The enzyme was first assayed in E. coli B [PMID 13093611, 13093612, 13355854] and later purified from E. coli MRE 600 [PMID 786365].  In experiments with unpurified and partially purified protein, Mg2+ stimulated activity [PMID 4387807, 4151756], while it did not stimulate activity of the purified enzyme [PMID 35519]. 2-keto-3-deoxy-6-phosphogluconate (KDPG) was identified as a competitive inhibitor of enzymatic activity in crude extracts [PMID 11946217]; however, addition of pentose phosphate pathway-derived metabolites did not provide supporting evidence for a block in the pentose phosphate pathway due to KDPG accumulation [PMID 9503620].  Kinetic modeling of central carbon metabolism suggested that the enzyme may be inhibited by phosphoenolpyruvate. This regulatory interaction has not been experimentally confirmed [PMID 22823407].
[pentose phosphate pathway (non-oxidative branch) I]
4. D-ribulose 5-phosphate <=> D-xylulose 5-phosphate (EC 5.1.3.1; RIBULP3EPIM-RXN)
   enzyme: ribulose-phosphate 3-epimerase, encoded by rpe (b3386); cofactors: Fe2+; Km D-ribulose 5-phosphate 1600 µM; evidence: experimental, PMID 9729441, 21402925. Note: Mn2+, Co2+ and Zn2+ can substitute for Fe2+ to varying degrees [PMID 21402925].
5. D-ribulose 5-phosphate <=> D-ribose 5-phosphate (EC 5.3.1.6; RIB5PISOM-RXN)
   enzyme: ribose-5-phosphate isomerase, encoded by rpiB (b4090); inhibited by iodoacetate; Km D-ribose 5-phosphate 1100 µM; evidence: experimental, PMID 4909663, 1104357, 14499611, 18640127
   enzyme: ribose-5-phosphate isomerase A, encoded by rpiA (b2914); inhibited by aldehydo-D-arabinose 5-phosphate, AMP, β-D-glucose 6-phosphate; Km D-ribose 5-phosphate 3100 µM, D-ribose 5-phosphate 4400 µM; kcat D-ribose 5-phosphate 2100 /s; evidence: experimental, PMID 4909663, 1104357, 8366047, 12517338
6. D-ribose 5-phosphate + D-xylulose 5-phosphate <=> D-sedoheptulose 7-phosphate + D-glyceraldehyde 3-phosphate (EC 2.2.1.1; 1TRANSKETO-RXN)
   enzyme: transketolase, encoded by tktB (b2465); inhibited by superoxide (irreversible), bacimethrin; evidence: experimental, PMID 8396116
   enzyme: transketolase, encoded by tktA (b2935); cofactors: Mg2+, thiamine diphosphate, Mn2+; inhibited by aldehydo-D-arabinose 5-phosphate (competitive), 2'-methoxythiamine pyrophosphate, superoxide (irreversible), EDTA (noncompetitive), bacimethrin; Km D-xylulose 5-phosphate 340 µM, glycolaldehyde 14000 µM, D-ribose 5-phosphate 1400 µM, D-xylulose 5-phosphate 160 µM, D-glyceraldehyde 3-phosphate 2100 µM, D-sedoheptulose 7-phosphate 4000 µM; kcat D-xylulose 5-phosphate 51.3 /s; evidence: experimental, PMID 7607225, 32839604
   follows step 4
7. D-sedoheptulose 7-phosphate + D-glyceraldehyde 3-phosphate <=> β-D-fructofuranose 6-phosphate + D-erythrose 4-phosphate (EC 2.2.1.2; TRANSALDOL-RXN)
   enzyme: transaldolase, encoded by talB (b0008); inhibited by phosphate (competitive), aldehydo-D-arabinose 5-phosphate (competitive), tris, L-glyceraldehyde (competitive); Km D-glyceraldehyde 3-phosphate 38 µM, D-sedoheptulose 7-phosphate 285 µM, D-erythrose 4-phosphate 90 µM, β-D-fructofuranose 6-phosphate 1200 µM; evidence: experimental, PMID 7592346, 9883893, 11298760. Note: The enzyme has very narrow substrate specificity [PMID 7592346].  Kinetic parameters of the wild type and various mutant enzymes have also been published in [PMID 9883893] and [PMID 11298760].  The enzyme is inhibited by sugars with the L-configuration at C2.
   enzyme: transaldolase, encoded by talA (b2464); evidence: computational
8. D-erythrose 4-phosphate + D-xylulose 5-phosphate <=> β-D-fructofuranose 6-phosphate + D-glyceraldehyde 3-phosphate (EC 2.2.1.1; 2TRANSKETO-RXN)
   enzyme: transketolase, encoded by tktB (b2465); evidence: experimental, PMID 8396116
   enzyme: transketolase, encoded by tktA (b2935); cofactors: Mg2+, thiamine diphosphate, Mn2+; inhibited by superoxide (irreversible); Km hydroxypyruvate 18000 µM, β-D-fructofuranose 6-phosphate 1100 µM, D-glyceraldehyde 3-phosphate 2100 µM, D-xylulose 5-phosphate 160 µM, D-erythrose 4-phosphate 90 µM; evidence: experimental, PMID 23001740, 7607225. Note: Superoxide inhibits transketolase by oxidizing the 1,2-dihydroxyethyl thiamine pyrophosphate intermediate [PMID 9933617].

Genes (10): zwf, pgl, gnd, rpe, rpiB, rpiA, tktB, tktA, talB, talA

Identifier: PENTOSE-P-PWY
Synonyms: pentose shunt; hexose monophosphate shunt; phosphogluconate pathway; superpathway of oxidative and non-oxidative branches of pentose phosphate pathway
Pathway class: Pentose Phosphate Pathways
Sub-pathways: pentose phosphate pathway (non-oxidative branch) I; pentose phosphate pathway (oxidative branch) I
Linked pathways: β-D-fructofuranose 6-phosphate -> glycolysis I (from glucose 6-phosphate); D-glucopyranose 6-phosphate -> glycolysis I (from glucose 6-phosphate)

Summary:
The pentose phosphate pathway is one of the three essential pathways of central metabolism. It supplies three of E. coli's 13 precursor metabolites (compounds needed for the biosyntheses): D-ribose-5-phosphate, sedoheptulose-7-phosphate, and erythrose-4-phosphate. Regardless of the carbon source upon which E. coli is growing, some carbon must flow through the pentose phosphate pathway to meet the cell's requirements for these metabolites. In addition, this pathway is an important source of reducing equivalents in the form of NADPH, which is also needed for biosyntheses. The pathway begins with one intermediate of glycolysis, glucose-6-phosphate, and ends with the formation of two others, fructose-6-phosphate and D-glyceraldehyde-3-phosphate. 

For convenience, the pentose phosphate pathway is commonly divided into its preliminary oxidative portion, in which glucose-6-phosphate is oxidized to ribulose-5-phosphate, and its subsequent non-oxidative portion in which, through a series of transaldolase and transketolase reactions, ribulose-5-phosphate is converted into fructose-6-phosphate and glyceraldehyde-3-phosphate.
